3-(2-hydroxy-4-(1,1-dimethylheptyl)phenyl)-4-(3-hydroxypropyl)cyclohexanol (part 3 of 3)
Homo sapiens, Comparative Toxicogenomics Database, MeSH C054649

- N-(1-adamantyl)-1-pentylindazole-3-carboxamide analog inhibits the reaction [3-(2-hydroxy-4-(1,1-dimethylheptyl)phenyl)-4-(3-hydroxypropyl)cyclohexanol binds to CNR2 protein] (PMID 27527584)
- N-(1-adamantyl)-1-pentylindazole-3-carboxamide inhibits the reaction [3-(2-hydroxy-4-(1,1-dimethylheptyl)phenyl)-4-(3-hydroxypropyl)cyclohexanol binds to CNR2 protein] (PMID 27527584)
- N-1-naphthalenyl-1-pentyl-1H-indazole-3-carboxamide analog inhibits the reaction [3-(2-hydroxy-4-(1,1-dimethylheptyl)phenyl)-4-(3-hydroxypropyl)cyclohexanol binds to and results in increased activity of CNR2 protein] (PMID 27429655)
- N-1-naphthalenyl-1-pentyl-1H-indazole-3-carboxamide analog inhibits the reaction [[3-(2-hydroxy-4-(1,1-dimethylheptyl)phenyl)-4-(3-hydroxypropyl)cyclohexanol binds to and results in increased activity of CNR2 protein] inhibits the reaction [Colforsin results in increased chemical synthesis of Cyclic AMP]] (PMID 27429655)
- N-1-naphthalenyl-1-pentyl-1H-indazole-3-carboxamide inhibits the reaction [3-(2-hydroxy-4-(1,1-dimethylheptyl)phenyl)-4-(3-hydroxypropyl)cyclohexanol binds to and results in increased activity of CNR2 protein] (PMID 27429655)
- N-1-naphthalenyl-1-pentyl-1H-indazole-3-carboxamide inhibits the reaction [[3-(2-hydroxy-4-(1,1-dimethylheptyl)phenyl)-4-(3-hydroxypropyl)cyclohexanol binds to and results in increased activity of CNR2 protein] inhibits the reaction [Colforsin results in increased chemical synthesis of Cyclic AMP]] (PMID 27429655)
- N-1-naphthalenyl-1-pentyl-1H-indazole-3-carboxamide inhibits the reaction [3-(2-hydroxy-4-(1,1-dimethylheptyl)phenyl)-4-(3-hydroxypropyl)cyclohexanol binds to CNR2 protein] (PMID 29549157)
- N'-((3Z)-1-(1-hexyl)-2-oxo-1,2-dihydro-3H-indol-3-ylidene)benzohydrazide inhibits the reaction [3-(2-hydroxy-4-(1,1-dimethylheptyl)phenyl)-4-(3-hydroxypropyl)cyclohexanol binds to CNR2 protein] (PMID 20522703)
- N-(adamantan-1-yl)-1-(5-fluoropentyl)-1H-indole-3-carboxamide inhibits the reaction [3-(2-hydroxy-4-(1,1-dimethylheptyl)phenyl)-4-(3-hydroxypropyl)cyclohexanol binds to and results in increased activity of CNR2 protein] (PMID 27429655)
- N-(adamantan-1-yl)-1-(5-fluoropentyl)-1H-indole-3-carboxamide inhibits the reaction [[3-(2-hydroxy-4-(1,1-dimethylheptyl)phenyl)-4-(3-hydroxypropyl)cyclohexanol binds to and results in increased activity of CNR2 protein] inhibits the reaction [Colforsin results in increased chemical synthesis of Cyclic AMP]] (PMID 27429655)
- N-(adamantan-1-yl)-1-(5-fluoropentyl)-1H-indole-3-carboxamide inhibits the reaction [3-(2-hydroxy-4-(1,1-dimethylheptyl)phenyl)-4-(3-hydroxypropyl)cyclohexanol binds to CNR2 protein] (PMID 28597570)
- N-(adamtan-1-yl)-1-pentyl-1H-indole-3-carboxamide analog inhibits the reaction [3-(2-hydroxy-4-(1,1-dimethylheptyl)phenyl)-4-(3-hydroxypropyl)cyclohexanol binds to and results in increased activity of CNR2 protein] (PMID 27429655)
- N-(adamtan-1-yl)-1-pentyl-1H-indole-3-carboxamide analog inhibits the reaction [[3-(2-hydroxy-4-(1,1-dimethylheptyl)phenyl)-4-(3-hydroxypropyl)cyclohexanol binds to and results in increased activity of CNR2 protein] inhibits the reaction [Colforsin results in increased chemical synthesis of Cyclic AMP]] (PMID 27429655)
- N-(adamtan-1-yl)-1-pentyl-1H-indole-3-carboxamide inhibits the reaction [3-(2-hydroxy-4-(1,1-dimethylheptyl)phenyl)-4-(3-hydroxypropyl)cyclohexanol binds to and results in increased activity of CNR2 protein] (PMID 27429655)
- N-(adamtan-1-yl)-1-pentyl-1H-indole-3-carboxamide inhibits the reaction [[3-(2-hydroxy-4-(1,1-dimethylheptyl)phenyl)-4-(3-hydroxypropyl)cyclohexanol binds to and results in increased activity of CNR2 protein] inhibits the reaction [Colforsin results in increased chemical synthesis of Cyclic AMP]] (PMID 27429655)
- napht-1-yl 1-(5-fluoropentyl)-1H-indole-3-carboxylate inhibits the reaction [3-(2-hydroxy-4-(1,1-dimethylheptyl)phenyl)-4-(3-hydroxypropyl)cyclohexanol binds to and results in increased activity of CNR2 protein] (PMID 27429655)
- napht-1-yl 1-(5-fluoropentyl)-1H-indole-3-carboxylate inhibits the reaction [[3-(2-hydroxy-4-(1,1-dimethylheptyl)phenyl)-4-(3-hydroxypropyl)cyclohexanol binds to and results in increased activity of CNR2 protein] inhibits the reaction [Colforsin results in increased chemical synthesis of Cyclic AMP]] (PMID 27429655)
- Pertussis Toxin affects the reaction [[CNR2 protein affects the susceptibility to 3-(2-hydroxy-4-(1,1-dimethylheptyl)phenyl)-4-(3-hydroxypropyl)cyclohexanol] which results in increased phosphorylation of MAPK1 protein] (PMID 30504240)
- Pertussis Toxin affects the reaction [[CNR2 protein affects the susceptibility to 3-(2-hydroxy-4-(1,1-dimethylheptyl)phenyl)-4-(3-hydroxypropyl)cyclohexanol] which results in increased phosphorylation of MAPK3 protein] (PMID 30504240)
- Pertussis Toxin affects the reaction [[CNR2 protein affects the susceptibility to 3-(2-hydroxy-4-(1,1-dimethylheptyl)phenyl)-4-(3-hydroxypropyl)cyclohexanol] which results in increased phosphorylation of MAPK8 protein] (PMID 30504240)
- Pertussis Toxin inhibits the reaction [[3-(2-hydroxy-4-(1,1-dimethylheptyl)phenyl)-4-(3-hydroxypropyl)cyclohexanol binds to and results in increased activity of CNR2 protein] inhibits the reaction [Colforsin results in increased abundance of Cyclic AMP]] (PMID 17558435)
- Pertussis Toxin inhibits the reaction [3-(2-hydroxy-4-(1,1-dimethylheptyl)phenyl)-4-(3-hydroxypropyl)cyclohexanol results in increased activity of CNR2 protein] (PMID 27421060, 31368508)
- ridaifen-B inhibits the reaction [3-(2-hydroxy-4-(1,1-dimethylheptyl)phenyl)-4-(3-hydroxypropyl)cyclohexanol binds to CNR2 protein] (PMID 29906493)
- SR 144528 inhibits the reaction [[3-(2-hydroxy-4-(1,1-dimethylheptyl)phenyl)-4-(3-hydroxypropyl)cyclohexanol binds to and results in increased activity of CNR2 protein] inhibits the reaction [Colforsin results in increased abundance of Cyclic AMP]] (PMID 17558435)
- SR 144528 inhibits the reaction [CNR2 protein promotes the reaction [3-(2-hydroxy-4-(1,1-dimethylheptyl)phenyl)-4-(3-hydroxypropyl)cyclohexanol results in increased expression of CXCL8 mRNA]] (PMID 10218491)
- SR 144528 inhibits the reaction [CNR2 protein promotes the reaction [3-(2-hydroxy-4-(1,1-dimethylheptyl)phenyl)-4-(3-hydroxypropyl)cyclohexanol results in increased expression of CXCL8 protein]] (PMID 10218491)
- Tamoxifen inhibits the reaction [3-(2-hydroxy-4-(1,1-dimethylheptyl)phenyl)-4-(3-hydroxypropyl)cyclohexanol binds to CNR2 protein] (PMID 27936172)
- tetrahydrocannabivarin 9 inhibits the reaction [3-(2-hydroxy-4-(1,1-dimethylheptyl)phenyl)-4-(3-hydroxypropyl)cyclohexanol binds to CNR2 protein] (PMID 27498155)
- THJ-2201 inhibits the reaction [3-(2-hydroxy-4-(1,1-dimethylheptyl)phenyl)-4-(3-hydroxypropyl)cyclohexanol binds to and results in increased activity of CNR2 protein] (PMID 27429655)
- THJ-2201 inhibits the reaction [[3-(2-hydroxy-4-(1,1-dimethylheptyl)phenyl)-4-(3-hydroxypropyl)cyclohexanol binds to and results in increased activity of CNR2 protein] inhibits the reaction [Colforsin results in increased chemical synthesis of Cyclic AMP]] (PMID 27429655)
- VCE-003 inhibits the reaction [3-(2-hydroxy-4-(1,1-dimethylheptyl)phenyl)-4-(3-hydroxypropyl)cyclohexanol binds to CNR2 protein] (PMID 22971837)
- XLR-11 analog inhibits the reaction [3-(2-hydroxy-4-(1,1-dimethylheptyl)phenyl)-4-(3-hydroxypropyl)cyclohexanol binds to and results in increased activity of CNR2 protein] (PMID 27429655)
- XLR-11 analog inhibits the reaction [[3-(2-hydroxy-4-(1,1-dimethylheptyl)phenyl)-4-(3-hydroxypropyl)cyclohexanol binds to and results in increased activity of CNR2 protein] inhibits the reaction [Colforsin results in increased chemical synthesis of Cyclic AMP]] (PMID 27429655)
- XLR-11 inhibits the reaction [3-(2-hydroxy-4-(1,1-dimethylheptyl)phenyl)-4-(3-hydroxypropyl)cyclohexanol binds to and results in increased activity of CNR2 protein] (PMID 27429655)
- XLR-11 inhibits the reaction [[3-(2-hydroxy-4-(1,1-dimethylheptyl)phenyl)-4-(3-hydroxypropyl)cyclohexanol binds to and results in increased activity of CNR2 protein] inhibits the reaction [Colforsin results in increased chemical synthesis of Cyclic AMP]] (PMID 27429655)
- XLR-11 inhibits the reaction [3-(2-hydroxy-4-(1,1-dimethylheptyl)phenyl)-4-(3-hydroxypropyl)cyclohexanol binds to CNR2 protein] (PMID 28087785)
- XLR-11 metabolite inhibits the reaction [3-(2-hydroxy-4-(1,1-dimethylheptyl)phenyl)-4-(3-hydroxypropyl)cyclohexanol binds to CNR2 protein] (PMID 28087785)
- 3-(2-hydroxy-4-(1,1-dimethylheptyl)phenyl)-4-(3-hydroxypropyl)cyclohexanol inhibits the reaction [TNF protein affects the expression of CXCL8 protein] (PMID 17558435)
- [3-(2-hydroxy-4-(1,1-dimethylheptyl)phenyl)-4-(3-hydroxypropyl)cyclohexanol binds to and results in increased activity of GPR55 protein] affects the reaction [Guanosine 5'-O-(3-Thiotriphosphate) binds to GNA13 protein] (PMID 17876302)
- 3-(2-hydroxy-4-(1,1-dimethylheptyl)phenyl)-4-(3-hydroxypropyl)cyclohexanol binds to and results in decreased activity of GPR18 protein (PMID 29963207)
- 3-(2-hydroxy-4-(1,1-dimethylheptyl)phenyl)-4-(3-hydroxypropyl)cyclohexanol inhibits the reaction [Dronabinol binds to and results in increased activity of GPR18 protein] (PMID 27429655)
- 3-(2-hydroxy-4-(1,1-dimethylheptyl)phenyl)-4-(3-hydroxypropyl)cyclohexanol binds to and results in decreased activity of GPR55 protein (PMID 29963207)
- 3-(2-hydroxy-4-(1,1-dimethylheptyl)phenyl)-4-(3-hydroxypropyl)cyclohexanol binds to and results in increased activity of GPR55 protein (PMID 17876302)
- 3-(2-hydroxy-4-(1,1-dimethylheptyl)phenyl)-4-(3-hydroxypropyl)cyclohexanol inhibits the reaction [lysophosphatidylinositol binds to and results in increased activity of GPR55 protein] (PMID 27429655)
- 3-(2-hydroxy-4-(1,1-dimethylheptyl)phenyl)-4-(3-hydroxypropyl)cyclohexanol results in decreased expression of and results in decreased secretion of IL2 protein (PMID 33712283)
- Acetylcysteine inhibits the reaction [3-(2-hydroxy-4-(1,1-dimethylheptyl)phenyl)-4-(3-hydroxypropyl)cyclohexanol results in increased phosphorylation of JUN protein] (PMID 32540572)
- 3-(2-hydroxy-4-(1,1-dimethylheptyl)phenyl)-4-(3-hydroxypropyl)cyclohexanol promotes the reaction [[1-Methyl-3-isobutylxanthine co-treated with 8-Bromo Cyclic Adenosine Monophosphate] results in increased activity of MAPK1 protein] (PMID 8526880)
- 3-(2-hydroxy-4-(1,1-dimethylheptyl)phenyl)-4-(3-hydroxypropyl)cyclohexanol promotes the reaction [[1-Methyl-3-isobutylxanthine co-treated with Bucladesine] results in increased activity of MAPK1 protein] (PMID 8526880)
- Rimonabant inhibits the reaction [3-(2-hydroxy-4-(1,1-dimethylheptyl)phenyl)-4-(3-hydroxypropyl)cyclohexanol results in increased activity of MAPK1 protein] (PMID 8526880)
- Rimonabant inhibits the reaction [3-(2-hydroxy-4-(1,1-dimethylheptyl)phenyl)-4-(3-hydroxypropyl)cyclohexanol results in increased phosphorylation of MAPK1 protein] (PMID 32510591, 8526880)
- 3-(2-hydroxy-4-(1,1-dimethylheptyl)phenyl)-4-(3-hydroxypropyl)cyclohexanol promotes the reaction [[1-Methyl-3-isobutylxanthine co-treated with 8-Bromo Cyclic Adenosine Monophosphate] results in increased activity of MAPK3 protein] (PMID 8526880)
- 3-(2-hydroxy-4-(1,1-dimethylheptyl)phenyl)-4-(3-hydroxypropyl)cyclohexanol promotes the reaction [[1-Methyl-3-isobutylxanthine co-treated with Bucladesine] results in increased activity of MAPK3 protein] (PMID 8526880)
- Rimonabant inhibits the reaction [3-(2-hydroxy-4-(1,1-dimethylheptyl)phenyl)-4-(3-hydroxypropyl)cyclohexanol results in increased activity of MAPK3 protein] (PMID 8526880)
- Rimonabant inhibits the reaction [3-(2-hydroxy-4-(1,1-dimethylheptyl)phenyl)-4-(3-hydroxypropyl)cyclohexanol results in increased phosphorylation of MAPK3 protein] (PMID 32510591, 8526880)
- Acetylcysteine inhibits the reaction [3-(2-hydroxy-4-(1,1-dimethylheptyl)phenyl)-4-(3-hydroxypropyl)cyclohexanol results in increased oxidation of PARK7 protein] (PMID 32540572)
- 3-(2-hydroxy-4-(1,1-dimethylheptyl)phenyl)-4-(3-hydroxypropyl)cyclohexanol results in decreased expression of and results in decreased secretion of TNF protein (PMID 33712283)
- Acetylcysteine inhibits the reaction [3-(2-hydroxy-4-(1,1-dimethylheptyl)phenyl)-4-(3-hydroxypropyl)cyclohexanol results in increased expression of TP53 protein] (PMID 32540572)
- pifithrin inhibits the reaction [3-(2-hydroxy-4-(1,1-dimethylheptyl)phenyl)-4-(3-hydroxypropyl)cyclohexanol results in increased expression of TP53 protein] (PMID 32540572)

Effects on cell and tissue processes:
- [3-(2-hydroxy-4-(1,1-dimethylheptyl)phenyl)-4-(3-hydroxypropyl)cyclohexanol binds to and results in increased activity of CNR1 protein] which results in decreased adenylate cyclase activity, in HEK293 Cells (PMID 30319418)
- Dronabinol inhibits the reaction [[3-(2-hydroxy-4-(1,1-dimethylheptyl)phenyl)-4-(3-hydroxypropyl)cyclohexanol binds to and results in increased activity of CNR1 protein] which results in decreased adenylate cyclase activity], in HEK293 Cells (PMID 30319418)
- N-(1-amino-3-methyl-1-oxobutan-2-yl)-1-pentyl-1H-indazole-3-carboxamide inhibits the reaction [[3-(2-hydroxy-4-(1,1-dimethylheptyl)phenyl)-4-(3-hydroxypropyl)cyclohexanol binds to and results in increased activity of CNR1 protein] which results in decreased adenylate cyclase activity], in HEK293 Cells (PMID 30319418)
- 3-(2-hydroxy-4-(1,1-dimethylheptyl)phenyl)-4-(3-hydroxypropyl)cyclohexanol results in increased apoptotic process, in Jurkat Cells (PMID 32540572)
- 3-(2-hydroxy-4-(1,1-dimethylheptyl)phenyl)-4-(3-hydroxypropyl)cyclohexanol results in increased apoptotic process, in Muscles, Cell Line, Tumor (PMID 33174160)
- [3-(2-hydroxy-4-(1,1-dimethylheptyl)phenyl)-4-(3-hydroxypropyl)cyclohexanol results in increased apoptotic process] which results in increased activity of CASP3 protein, in Muscles, Cell Line, Tumor (PMID 33174160)
- [3-(2-hydroxy-4-(1,1-dimethylheptyl)phenyl)-4-(3-hydroxypropyl)cyclohexanol results in increased apoptotic process] which results in increased expression of ANXA5 protein, in Muscles, Cell Line, Tumor (PMID 33174160)
- 3-(2-hydroxy-4-(1,1-dimethylheptyl)phenyl)-4-(3-hydroxypropyl)cyclohexanol inhibits the reaction [Colforsin results in increased cAMP biosynthetic process], in CHO Cells (PMID 26052038)
- [3-(2-hydroxy-4-(1,1-dimethylheptyl)phenyl)-4-(3-hydroxypropyl)cyclohexanol results in increased activity of CNR1 protein] inhibits the reaction [Colforsin results in increased cAMP biosynthetic process], in CHO Cells (PMID 29549157)
- [3-(2-hydroxy-4-(1,1-dimethylheptyl)phenyl)-4-(3-hydroxypropyl)cyclohexanol results in increased activity of CNR1 protein] inhibits the reaction [[Colforsin results in increased cAMP biosynthetic process] which results in increased abundance of Cyclic AMP], in CHO Cells (PMID 29549157)
- [3-(2-hydroxy-4-(1,1-dimethylheptyl)phenyl)-4-(3-hydroxypropyl)cyclohexanol binds to CNR1 protein] which affects cAMP metabolic process, in COS Cells, Intracellular Space (PMID 27936172)
- [[3-(2-hydroxy-4-(1,1-dimethylheptyl)phenyl)-4-(3-hydroxypropyl)cyclohexanol binds to CNR1 protein] which affects cAMP metabolic process] which results in decreased abundance of Cyclic AMP, in COS Cells, Intracellular Space (PMID 27936172)
- [3-(2-hydroxy-4-(1,1-dimethylheptyl)phenyl)-4-(3-hydroxypropyl)cyclohexanol binds to CNR2 protein] which affects cAMP metabolic process, in COS Cells, Intracellular Space (PMID 27936172)
- [[3-(2-hydroxy-4-(1,1-dimethylheptyl)phenyl)-4-(3-hydroxypropyl)cyclohexanol binds to CNR2 protein] which affects cAMP metabolic process] which results in decreased abundance of Cyclic AMP, in COS Cells, Intracellular Space (PMID 27936172)
- 3-(2-hydroxy-4-(1,1-dimethylheptyl)phenyl)-4-(3-hydroxypropyl)cyclohexanol inhibits the reaction [[[CNR2 protein affects the susceptibility to Colforsin] which affects cAMP metabolic process] which results in increased abundance of Cyclic AMP], in HEK293 Cells (PMID 30504240)
- 3-(2-hydroxy-4-(1,1-dimethylheptyl)phenyl)-4-(3-hydroxypropyl)cyclohexanol inhibits the reaction [[Colforsin affects cAMP metabolic process] which results in increased abundance of Cyclic AMP], in HEK293 Cells (PMID 26398720)
- 4-hydroxy-N-desmethyltamoxifen inhibits the reaction [[[3-(2-hydroxy-4-(1,1-dimethylheptyl)phenyl)-4-(3-hydroxypropyl)cyclohexanol binds to CNR1 protein] which affects cAMP metabolic process] which results in decreased abundance of Cyclic AMP], in COS Cells, Intracellular Space (PMID 27936172)
- 4-hydroxy-N-desmethyltamoxifen inhibits the reaction [[[3-(2-hydroxy-4-(1,1-dimethylheptyl)phenyl)-4-(3-hydroxypropyl)cyclohexanol binds to CNR2 protein] which affects cAMP metabolic process] which results in decreased abundance of Cyclic AMP], in COS Cells, Intracellular Space (PMID 27936172)
- afimoxifene inhibits the reaction [[[3-(2-hydroxy-4-(1,1-dimethylheptyl)phenyl)-4-(3-hydroxypropyl)cyclohexanol binds to CNR1 protein] which affects cAMP metabolic process] which results in decreased abundance of Cyclic AMP], in COS Cells, Intracellular Space (PMID 27936172)
- afimoxifene inhibits the reaction [[[3-(2-hydroxy-4-(1,1-dimethylheptyl)phenyl)-4-(3-hydroxypropyl)cyclohexanol binds to CNR2 protein] which affects cAMP metabolic process] which results in decreased abundance of Cyclic AMP], in COS Cells, Intracellular Space (PMID 27936172)
- AM 281 inhibits the reaction [[[3-(2-hydroxy-4-(1,1-dimethylheptyl)phenyl)-4-(3-hydroxypropyl)cyclohexanol binds to CNR1 protein] which affects cAMP metabolic process] which results in decreased abundance of Cyclic AMP], in COS Cells, Intracellular Space (PMID 27936172)
- arachidonyl dopamine inhibits the reaction [3-(2-hydroxy-4-(1,1-dimethylheptyl)phenyl)-4-(3-hydroxypropyl)cyclohexanol inhibits the reaction [[Colforsin affects cAMP metabolic process] which results in increased abundance of Cyclic AMP]], in HEK293 Cells (PMID 26398720)
- iodopravadoline inhibits the reaction [[[3-(2-hydroxy-4-(1,1-dimethylheptyl)phenyl)-4-(3-hydroxypropyl)cyclohexanol binds to CNR2 protein] which affects cAMP metabolic process] which results in decreased abundance of Cyclic AMP], in COS Cells, Intracellular Space (PMID 27936172)
- Pertussis Toxin inhibits the reaction [3-(2-hydroxy-4-(1,1-dimethylheptyl)phenyl)-4-(3-hydroxypropyl)cyclohexanol inhibits the reaction [[[CNR2 protein affects the susceptibility to Colforsin] which affects cAMP metabolic process] which results in increased abundance of Cyclic AMP]], in HEK293 Cells (PMID 30504240)
- Tamoxifen inhibits the reaction [[[3-(2-hydroxy-4-(1,1-dimethylheptyl)phenyl)-4-(3-hydroxypropyl)cyclohexanol binds to CNR1 protein] which affects cAMP metabolic process] which results in decreased abundance of Cyclic AMP], in COS Cells, Intracellular Space (PMID 27936172)
- Tamoxifen inhibits the reaction [[[3-(2-hydroxy-4-(1,1-dimethylheptyl)phenyl)-4-(3-hydroxypropyl)cyclohexanol binds to CNR2 protein] which affects cAMP metabolic process] which results in decreased abundance of Cyclic AMP], in COS Cells, Intracellular Space (PMID 27936172)
- 3-(2-hydroxy-4-(1,1-dimethylheptyl)phenyl)-4-(3-hydroxypropyl)cyclohexanol results in decreased cell population proliferation, in Jurkat Cells (PMID 30951717)
- 3-(2-hydroxy-4-(1,1-dimethylheptyl)phenyl)-4-(3-hydroxypropyl)cyclohexanol affects cellular calcium ion homeostasis, in Muscles, Cell Line, Tumor, Intracellular Space (PMID 33174160)
- AM 251 inhibits the reaction [3-(2-hydroxy-4-(1,1-dimethylheptyl)phenyl)-4-(3-hydroxypropyl)cyclohexanol affects cellular calcium ion homeostasis], in Muscles, Cell Line, Tumor, Intracellular Space (PMID 33174160)
- 1,2-bis(2-aminophenoxy)ethane N,N,N',N'-tetraacetic acid acetoxymethyl ester inhibits the reaction [3-(2-hydroxy-4-(1,1-dimethylheptyl)phenyl)-4-(3-hydroxypropyl)cyclohexanol results in decreased cellular metabolic process], in Muscles, Cell Line, Tumor (PMID 33174160)
- 3-(2-hydroxy-4-(1,1-dimethylheptyl)phenyl)-4-(3-hydroxypropyl)cyclohexanol results in decreased cellular metabolic process, in Jurkat Cells (PMID 32540572)
- 3-(2-hydroxy-4-(1,1-dimethylheptyl)phenyl)-4-(3-hydroxypropyl)cyclohexanol results in decreased cellular metabolic process, in Muscles, Cell Line, Tumor (PMID 33174160)
- AM 251 inhibits the reaction [3-(2-hydroxy-4-(1,1-dimethylheptyl)phenyl)-4-(3-hydroxypropyl)cyclohexanol results in decreased cellular metabolic process], in Muscles, Cell Line, Tumor (PMID 33174160)
- benzoylcarbonyl-aspartyl-glutamyl-valyl-aspartyl-fluoromethyl ketone inhibits the reaction [3-(2-hydroxy-4-(1,1-dimethylheptyl)phenyl)-4-(3-hydroxypropyl)cyclohexanol results in decreased cellular metabolic process], in Muscles, Cell Line, Tumor (PMID 33174160)
- benzyloxycarbonyl-leucyl-glutamyl-histidyl-aspartic acid fluoromethyl ketone inhibits the reaction [3-(2-hydroxy-4-(1,1-dimethylheptyl)phenyl)-4-(3-hydroxypropyl)cyclohexanol results in decreased cellular metabolic process], in Muscles, Cell Line, Tumor (PMID 33174160)
- CNR1 protein affects the reaction [3-(2-hydroxy-4-(1,1-dimethylheptyl)phenyl)-4-(3-hydroxypropyl)cyclohexanol results in decreased cellular metabolic process], in Muscles, Cell Line, Tumor (PMID 33174160)
- Diltiazem inhibits the reaction [3-(2-hydroxy-4-(1,1-dimethylheptyl)phenyl)-4-(3-hydroxypropyl)cyclohexanol results in decreased cellular metabolic process], in Muscles, Cell Line, Tumor (PMID 33174160)
- Egtazic Acid inhibits the reaction [3-(2-hydroxy-4-(1,1-dimethylheptyl)phenyl)-4-(3-hydroxypropyl)cyclohexanol results in decreased cellular metabolic process], in Muscles, Cell Line, Tumor (PMID 33174160)
- Verapamil inhibits the reaction [3-(2-hydroxy-4-(1,1-dimethylheptyl)phenyl)-4-(3-hydroxypropyl)cyclohexanol results in decreased cellular metabolic process], in Muscles, Cell Line, Tumor (PMID 33174160)
- 3-(2-hydroxy-4-(1,1-dimethylheptyl)phenyl)-4-(3-hydroxypropyl)cyclohexanol results in decreased cellular respiration, in Muscles, Cell Line, Tumor, Mitochondria (PMID 33174160)
- 3-(2-hydroxy-4-(1,1-dimethylheptyl)phenyl)-4-(3-hydroxypropyl)cyclohexanol results in increased cellular response to DNA damage stimulus, in Jurkat Cells (PMID 32540572)
- 3-(2-hydroxy-4-(1,1-dimethylheptyl)phenyl)-4-(3-hydroxypropyl)cyclohexanol results in increased creatine kinase activity, in Muscles, Cell Line, Tumor, Extracellular Fluid (PMID 33174160)
- AM 251 inhibits the reaction [3-(2-hydroxy-4-(1,1-dimethylheptyl)phenyl)-4-(3-hydroxypropyl)cyclohexanol results in increased creatine kinase activity], in Muscles, Cell Line, Tumor, Extracellular Fluid (PMID 33174160)
- [3-(2-hydroxy-4-(1,1-dimethylheptyl)phenyl)-4-(3-hydroxypropyl)cyclohexanol binds to and results in increased activity of CNR2 protein] which results in increased desensitization of G protein-coupled receptor signaling pathway by arrestin, in CHO Cells (PMID 27194477)
- 3-(2-hydroxy-4-(1,1-dimethylheptyl)phenyl)-4-(3-hydroxypropyl)cyclohexanol inhibits the reaction [[Dronabinol binds to and results in increased activity of GPR18 protein] which results in increased desensitization of G protein-coupled receptor signaling pathway by arrestin], in CHO Cells (PMID 27429655)
- 3-(2-hydroxy-4-(1,1-dimethylheptyl)phenyl)-4-(3-hydroxypropyl)cyclohexanol inhibits the reaction [[lysophosphatidylinositol binds to and results in increased activity of GPR55 protein] which results in increased desensitization of G protein-coupled receptor signaling pathway by arrestin], in CHO Cells (PMID 27429655)
- [3-(2-hydroxy-4-(1,1-dimethylheptyl)phenyl)-4-(3-hydroxypropyl)cyclohexanol results in increased activity of CNR1 protein] which results in increased membrane hyperpolarization, in Neurons, Cell Line, Tumor (PMID 27421060)
- [3-(2-hydroxy-4-(1,1-dimethylheptyl)phenyl)-4-(3-hydroxypropyl)cyclohexanol results in increased activity of CNR2 protein] which results in increased membrane hyperpolarization, in Neurons, Cell Line, Tumor (PMID 27421060)
- Pertussis Toxin inhibits the reaction [[3-(2-hydroxy-4-(1,1-dimethylheptyl)phenyl)-4-(3-hydroxypropyl)cyclohexanol results in increased activity of CNR1 protein] which results in increased membrane hyperpolarization], in Neurons, Cell Line, Tumor (PMID 27421060)
- Pertussis Toxin inhibits the reaction [[3-(2-hydroxy-4-(1,1-dimethylheptyl)phenyl)-4-(3-hydroxypropyl)cyclohexanol results in increased activity of CNR2 protein] which results in increased membrane hyperpolarization], in Neurons, Cell Line, Tumor (PMID 27421060)
- [3-(2-hydroxy-4-(1,1-dimethylheptyl)phenyl)-4-(3-hydroxypropyl)cyclohexanol results in increased negative regulation of mitotic cell cycle] which results in increased mitotic S phase, in Jurkat Cells (PMID 32540572)
- 3-(2-hydroxy-4-(1,1-dimethylheptyl)phenyl)-4-(3-hydroxypropyl)cyclohexanol results in increased negative regulation of mitotic cell cycle, in Jurkat Cells (PMID 32540572)
- 3-(2-hydroxy-4-(1,1-dimethylheptyl)phenyl)-4-(3-hydroxypropyl)cyclohexanol results in decreased nucleus organization, in Jurkat Cells (PMID 32540572)
- 3-(2-hydroxy-4-(1,1-dimethylheptyl)phenyl)-4-(3-hydroxypropyl)cyclohexanol results in increased positive regulation of apoptotic process, in Astrocytes, Cell Line, Tumor (PMID 26255146)
- 3-(2-hydroxy-4-(1,1-dimethylheptyl)phenyl)-4-(3-hydroxypropyl)cyclohexanol results in increased positive regulation of ERK1 and ERK2 cascade, in CHO Cells (PMID 26052038)
- 6-methyl-3-(2-nitro-1-(thiophen-2-yl)propyl)-2-phenyl-1H-indole promotes the reaction [3-(2-hydroxy-4-(1,1-dimethylheptyl)phenyl)-4-(3-hydroxypropyl)cyclohexanol results in increased positive regulation of ERK1 and ERK2 cascade], in CHO Cells (PMID 26052038)
- 3-(2-hydroxy-4-(1,1-dimethylheptyl)phenyl)-4-(3-hydroxypropyl)cyclohexanol affects reactive oxygen species metabolic process, in Jurkat Cells (PMID 32540572)
- [3-(2-hydroxy-4-(1,1-dimethylheptyl)phenyl)-4-(3-hydroxypropyl)cyclohexanol affects reactive oxygen species metabolic process] which results in increased abundance of Reactive Oxygen Species, in Jurkat Cells (PMID 32540572)
- 3-(2-hydroxy-4-(1,1-dimethylheptyl)phenyl)-4-(3-hydroxypropyl)cyclohexanol affects regulation of mitochondrial membrane potential, in Jurkat Cells (PMID 32540572)
- 3-(2-hydroxy-4-(1,1-dimethylheptyl)phenyl)-4-(3-hydroxypropyl)cyclohexanol affects regulation of mitochondrial membrane potential, in Muscles, Cell Line, Tumor (PMID 33174160)
